Increased delay in heart electrical conduction leads to Occurrence, cardiac arrhythmia
Key event relationship 3405, AOP-Wiki
Upstream event: Increased delay in heart electrical conduction
Downstream event: Occurrence, cardiac arrhythmia

Part of:
- Increased Muscarinic M2 Receptor leading to Arrhythmia (AOP 551)
- Inhibition of acetylcholinesterase (AChE) leading to arrhythmias (AOP 559)